MNXR172659: reaction in the MetaNetX namespace

Reaction: Nipecotic acid [side 1] + Na(+) [side 1] + chloride [side 1] = Nipecotic acid [side 2] + Na(+) [side 2] + chloride [side 2]
Mass and charge balanced. Transport between compartments.
Compounds:
- Nipecotic acid (MNXM1100079; sabiorkM:30737)
- Na(+) (MNXM27; chebi:29101), Na, charge 1, SMILES [Na+]
- chloride (MNXM735978; chebi:17996), Cl, charge -1, SMILES [Cl-]

The same reaction in each source database:
- SABIO-RK 14846: Na+ [inside] + Cl- [inside] + Nipecotic acid [inside] <=> Na+ [outside] + Cl- [outside] + Nipecotic acid [outside]
